Decrease, Mitochondrial membrane potential leads to Increase, Mitochondrial dysfunction
Key event relationship 3163, AOP-Wiki
Upstream event: Decrease, Mitochondrial membrane potential
Downstream event: Increase, Mitochondrial dysfunction

Part of:
- Kidney failure induced by inhibition of mitochondrial electron transfer chain through apoptosis, inflammation and oxidative stress pathways (AOP 447)